twsg1b (ZFIN:ZDB-GENE-020812-3)
Organism: Danio rerio
Type: Gene Ontology causal activity model

Annotated activities:
- twsg1b acts causally upstream of or within positive regulation of BMP signaling pathway [PMID 15525664]
- twsg1b acts causally upstream of or within regulation of BMP signaling pathway [PMID 15604098]
- twsg1b acts causally upstream of or within embryonic hemopoiesis [PMID 15604098]
- twsg1b acts causally upstream of or within blood vessel development [PMID 29473997]
- twsg1b acts causally upstream of or within determination of ventral identity [PMID 15525664]
- twsg1b acts causally upstream of or within regulation of angiogenesis [PMID 23641068]